Pathway figure: Carbon-catabolic pathways in S
Paper: Catabolic and regulatory systems in Shewanella oneidensis MR-1 involved in electricity generation in microbial fuel cells. Atsushi Kouzuma, et al. Front Microbiol. 2015;6:609. PMC4468914, FIGURE 4
Automatic matches of the figure's words to Homo sapiens gene names (unchecked): EDA, UBR5, SDHD, ENO2, WDTC1, PRKG1, NAGA, ENO1, PTCRA, SDHB, FBXO3, ENO4, PAEP, NF2, ENO3

Caption: Carbon-catabolic pathways in S. oneidensis MR-1. The pathways are depicted based on findings reported in the literature (; ; ,; ; ). Intrinsic catabolic pathways are shown in shaded boxes, while an engineered pathway is depicted in a white box. Q, oxidized form of ubiquinone or menaquinone; QH2, reduced form of ubiquinone or menaquinone.
